Possible Homo sapiens genes, matched automatically to the figure's text: HMGCR, MVK, PMVK, MVD, KLHL27, SQLE, LSS, RHOB, HSD17B7, DHCR24

Caption: The transcripts for enzymes in boxes were down regulated (FDR adjusted p < 0.05) by at least 1.2-fold in day 7 melanoma tumor homograft from A-I Tg+/– relative to A-I KO mice.
Paper: Apolipoprotein A-I anti-tumor activity targets cancer cell metabolism. Maryam Zamanian-Daryoush, et al. Oncotarget. 2020 May 12;11(19):1777-1796. PMC7233810, F5
Pathway figure: Apolipoprotein A-I anti-tumor activity targets cancer cell metabolism
